Pathway: UMP biosynthesis via salvage pathway
Organism: Clostridium kluyveri (strain ATCC 8527 / DSM 555 / NBRC 12016 / NCIMB 10680 / K1)

Class: Pyrimidine metabolism

Sub-pathway: UMP from uracil
Step 1 of 1: Uracil phosphoribosyltransferase, gene upp (CKL_3702), UniProt A5N3J1, EC 2.4.2.9
  UMP + diphosphate = 5-phospho-alpha-D-ribose 1-diphosphate + uracil [RHEA:13017]
  Cofactors: Mg(2+)
  Regulation: Allosterically activated by GTP.
  Function: Catalyzes the conversion of uracil and 5-phospho-alpha-D-ribose 1-diphosphate (PRPP) to UMP and diphosphate.
  Evidence for the pathway: by sequence model
